# The Autophagosomal Phospholipid Transmembrane Translocase (Atg9) Family (TC 9.A.79)

Transporter Classification Database family. Class 9: Incompletely Characterized Transport Systems; subclass 9.A: Recognized transporters of unknown biochemical mechanism.

The Autophagosomal Phospholipid Transmembrane Translocase (Atg9) Family

Orii et al. 2021 found that Atg9, a lipid scramblase, translocates phospholipids across liposomal membranes and proposed that this function plays an essential role in the expansion of membranes. The distribution of phosphatidylinositol 3-phosphate in both leaflets of yeast autophagosomal membranes supports this proposal, but if Atg9-mediated lipid transport is crucial, symmetrical distribution in autophagosomes should be found broadly for other phospholipids. Therefore, Orii et al. 2021 analyzed the distributions of phosphatidylcholine, phosphatidylserine, and phosphatidylinositol 4-phosphate by freeze-fracture electron microscopy and found that these phospholipids are distributed with comparable densities in the two leaflets of autophagosomes and autophagic bodies. Moreover, de novo-synthesized phosphatidylcholine is incorporated into autophagosomes preferentially and shows a symmetrical distribution in autophagosomes within 30 min after synthesis, whereas this symmetrical distribution is compromised in yeast expressing an Atg9 mutant. Thus, transbilayer phospholipid movement that is mediated by Atg9 is involved in the biogenesis of autophagosomes. Backbone NMR assignments of the nucleotide binding domain of BmrA in the post-hydrolysis state have been determined (Coudevylle et al. 2022). Atg9 interactions via its transmembrane domains are required for phagophore expansion during autophagy (Chumpen Ramirez et al. 2022).

The dynamin, Vps1, (of 704 aas and 2 TMSs, see TC# 9.A.63.1.1) mediates Atg9 transport to the sites of autophagosome formation (Arlt et al. 2023). Autophagy is a key process in eukaryotes for maintaining cellular homeostasis by delivering cellular components to lysosomes/vacuoles for degradation and reuse of the resulting metabolites. Membrane rearrangements and trafficking events are mediated by the core machinery of autophagy-related (Atg) proteins, which carry out a variety of functions. Atg9 is the only conserved transmembrane protein within this core Atg machinery. In the yeast, Saccharomyces cerevisiae, the retromer complex and dynamin Vps1 mutants alter Atg9 subcellular distribution and impair the autophagic flux by affecting two separate autophagy steps. Arlt et al. 2023 provided evidence that Vps1 interacts with Atg9 at Atg9 reservoirs. In the absence of Vps1, Atg9 fails to reach the sites of autophagosome formation, and this results in an autophagy defect. The function of Vps1 in autophagy requires its GTPase activity. Moreover, Vps1 point mutants, associated with human diseases such as microcytic anemia and Charcot-Marie-Tooth, are unable to sustain autophagy and affect Atg9 trafficking. ATG9 promotes autophagosome formation through interaction with LC3 (Xu et al. 2025). Thus, LC3 is an essential membrane component of the autophagosome, thereby allowing ATG9 to incorporate into the autophagosome membrane.

Autophagy proteins coordinate the biogenesis of a phagophore, the formation and maturation of an autophagosome (Millard and Tooze 2025). Genetic mutations of these proteins can result in dysregulated autophagy, stalled autophagosome biogenesis, and cell death. ATG9, the sole transmembrane ATG (autophagy related) protein governs nucleation of the phagophore. ATG9 can redistribute lipids across a lipid bilayer. ATG9-positive vesicles can also deliver lipid-modifying enzymes to alter the lipid composition of membranes. Both functions are required for autophagy. However, ATG proteins, including ATG9, play key molecular roles in pathways unrelated to autophagy. ATG9 has been shown to function in multiple pathways at the Golgi, plasma membrane, and lysosomes. It can also play a role in immune signalling. The trafficking of ATG9 in ATG9-positive vesicles is essential to many of these pathways. Millard and Tooze 2025 highlight the functions of ATG9 in autophagy and autophagy-unrelated pathways, here referred to as 'non-canonical functions', and summarise the broader role of ATG9A in cell homeostasis.